Organism: Homo sapiens
Source: HGNC, mainclass

Members (9):
SLC12A1, SLC12A2, SLC12A3, SLC12A4, SLC12A5, SLC12A6, SLC12A7, SLC12A8, SLC12A9

Category: Solute carrier family 12